ARHGEF6 (Homo sapiens): relations recorded in Comparative Toxicogenomics Database
This database curates links between chemicals and genes. Its gene-to-gene pairs are inferred by rule, often only because both genes are linked to the same chemical, so the cited papers may not show a direct effect.

ARHGEF6 has its expression controlled by EGF [PMID 24758408]; PPARA [PMID 19710929].
ARHGEF6 has its state changed by AQP7 [PMID 11972053, 32406909]; AQP9 [PMID 11972053, 19341753, 32406909]; AS3MT [PMID 28537708, 32406909]; CTSL [PMID 23968587, 32406909]; GSTO1 [PMID 16930657, 32406909]; PNP [PMID 12928150, 19248796, 32406909]; SLCO1B1 [PMID 16479312, 32406909].
ARHGEF6 is affected by (-)-demecolcine [PMID 23649840]; 17beta-estradiol [PMID 24758408]; 2,2',4,4'-Tetrabromodiphenyl ether [PMID 31675489]; 2,4,6-tribromophenol [PMID 31675489]; 2,4-dibromophenyl 2,4,6-tribromophenyl ether [PMID 31675489]; 3,3',5,5'-tetrabromobisphenol A [PMID 31675489]; 5-aza-2'-deoxycytidine [PMID 23300844]; Vincristine [PMID 23649840]; aflatoxin B1 [PMID 30157460]; aristolochic acid A [PMID 33212167]; arsenite(3-) [PMID 32406909]; benzo[a]pyrene [PMID 20064835, 27901495]; benzo[e]pyrene [PMID 30157460]; bis(2-ethylhexyl) phthalate [PMID 31163220]; bisphenol A [PMID 27571134, 29275510, 30951980, 31675489]; cadmium atom [PMID 24376830]; caffeine [PMID 35688186]; calcitriol [PMID 26485663]; cisplatin [PMID 16803524, 23300844]; decabromodiphenyl ether [PMID 31675489]; disodium selenite [PMID 18175754]; ethyl methanesulfonate [PMID 23649840]; formaldehyde [PMID 23649840]; isotretinoin [PMID 20436886]; methapyrilene [PMID 30157460].
ARHGEF6 is affected by methyl methanesulfonate [PMID 23649840]; methylmercury chloride [PMID 28001369]; ozone [PMID 35430440]; pirinixic acid [PMID 19710929]; sodium arsenite [PMID 34032870]; sunitinib [PMID 31533062]; temozolomide [PMID 31758290]; triclosan [PMID 30510588]; valproic acid [PMID 23179753, 28001369, 29154799].
ARHGEF6 is in a complex with G3BP1.